Organism: Homo sapiens
Category: Metabolic

Compounds and other labels in the diagram
Protein

Pathway: Thrombopoietin Drug Metabolism (SMP0128058)